# ecpR

Organism: Escherichia coli K-12 MG1655
Source: RegulonDB 14.5
Location: 310746-311336, reverse strand
Promoter sequences: the transcription start is the capital letter

Genes in order:
1. matA (b0294): DNA-binding transcriptional dual regulator MatA

Transcription units:
- matA, from promoter ecpRp (sigma24), start -57 from matA, sequence gaaaataattaaacttaatctcgtttaacctttattgatatgtactacgtatcttatttaCttccggtttactaaggaaac; activated by MatA. Weak evidence, PMID 33014613.
